Organism: Homo sapiens

Regulation collected from pathway and interaction resources:
- MYCN (N-myc proto-oncogene protein) activates (majority of sources) or inhibits [this gene product] [TransmiR; PMID 27167114]

Target: hsa-miR-1307-3p
Identifier: MIMAT0005951